# Turoctocog alfa (INN)
KEGG drug D10227
Also called: Turoctocog alfa (genetical recombination) (JAN); Novoeight (TN)

Properties
  Formula: C7480H11379N1999O2194S68
  Exact mass: 166487.1295
  Mol weight: 166592.01
  Type: Peptide
  Sequence: (Heavy chain) ATRRYYLGAV ELSWDYMQSD LGELPVDARF PPRVPKSFPF NTSVVYKKTL FVEFTDHLFN IAKPRPPWMG LLGPTIQAEV YDTVVITLKN MASHPVSLHA VGVSYWKASE GAEYDDQTSQ REKEDDKVFP GGSHTYVWQV LKENGPMASD PLCLTYSYLS HVDLVKDLNS GLIGALLVCR EGSLAKEKTQ TLHKFILLFA VFDEGKSWHS ETKNSLMQDR DAASARAWPK MHTVNGYVNR SLPGLIGCHR KSVYWHVIGM GTTPEVHSIF LEGHTFLVRN HRQASLEISP ITFLTAQTLL MDLGQFLLFC HISSHQHDGM EAYVKVDSCP EEPQLRMKNN EEAEDYDDDL TDSEMDVVRF DDDNSPSFIQ IRSVAKKHPK TWVHYIAAEE EDWDYAPLVL APDDRSYKSQ YLNNGPQRIG RKYKKVRFMA YTDETFKTRE AIQHESGILG PLLYGEVGDT LLIIFKNQAS RPYNIYPHGI TDVRPLYSRR LPKGVKHLKD FPILPGEIFK YKWTVTVEDG PTKSDPRCLT RYYSSFVNME RDLASGLIGP LLICYKESVD QRGNQIMSDK RNVILFSVFD ENRSWYLTEN IQRFLPNPAG VQLEDPEFQA SNIMHSINGY VFDSLQLSVC LHEVAYWYIL SIGAQTDFLS VFFSGYTFKH KMVYEDTLTL FPFSGETVFM SMENPGLWIL GCHNSDFRNR GMTALLKVSS CDKNTGDYYE DSYEDISAYL LSKNNAIEPR SFSQNSRHPS QNPPVLKRHQ R (Light chain) EITRTTLQSD QEEIDYDDTI SVEMKKEDFD IYDEDENQSP RSFQKKTRHY FIAAVERLWD YGMSSSPHVL RNRAQSGSVP QFKKVVFQEF TDGSFTQPLY RGELNEHLGL LGPYIRAEVE DNIMVTFRNQ ASRPYSFYSS LISYEEDQRQ GAEPRKNFVK PNETKTYFWK VQHHMAPTKD EFDCKAWAYF SDVDLEKDVH SGLIGPLLVC HTNTLNPAHG RQVTVQEFAL FFTIFDETKS WYFTENMERN CRAPCNIQME DPTFKENYRF HAINGYIMDT LPGLVMAQDQ RIRWYLLSMG SNENIHSIHF SGHVFTVRKK EEYKMALYNL YPGVFETVEM LPSKAGIWRV ECLIGEHLHA GMSTLFLVYS NKCQTPLGMA SGHIRDFQIT ASGQYGQWAP KLARLHYSGS INAWSTKEPF SWIKVDLLAP MIIHGIKTQG ARQKFSSLYI SQFIIMYSLD GKKWQTYRGN STGTLMVFFG NVDSSGIKHN IFNPPIIARY IRLHPTHYSI RSTLRMELMG CDLNSCSMPL GMESKAISDA QITASSYFTN MFATWSPSKA RLHLQGRSNA WRPQVNNPKE WLQVDFQKTM KVTGVTTQGV KSLLTSMYVK EFLISSSQDG HQWTLFFQNG KVKVFQGNQD SFTPVVNSLD PPLLTRYLRI HPQSWVHQIA LRMEVLGCEA QDLY (Disulfide bridge: H153-H179, H248-H329, H528-554, H630-H711, L184-L210, L251-L255, L373-L421, L426-L578; Sulfation site: H346, H718, H719, H723, L16, L32)

Efficacy
  Bleeding suppressant, Replenisher (coagulation factor)

Targets
  F8* [HSA_VAR:2157v1]

Pathways of the targets
  Complement and coagulation cascades (hsa04610)

Networks
  Coagulation cascade (nt06514)

Class
  Blood modifier agent
  DG02016  Hemostatics
  DG02014  Blood coagulation accelerant
  DG02013  Blood coagulation factor

Classification
  Anatomical Therapeutic Chemical (ATC) classification > B BLOOD AND BLOOD FORMING ORGANS > B02 ANTIHEMORRHAGICS > B02B VITAMIN K AND OTHER HEMOSTATICS > B02BD Blood coagulation factors > B02BD02 Coagulation factor VIII
  Therapeutic category of drugs in Japan > 6  Agents against pathologic organisms and parasites > 63  Biological preparations > 634  Human blood preparations > 6343  Plasma preparations
  Drug groups > Blood modifier agent > DG02016  Hemostatics > DG02014  Blood coagulation accelerant > DG02013  Blood coagulation factor > DG00170  Blood coagulation factor VIII
  Target-based classification of drugs > Not elsewhere classified > Organismal systems > Complement and coagulation > F8* [HSA_VAR:2157v1]
  New drug approvals in Europe [br08329.html] > European public assessment reports (EPAR) authorised medicine
  New drug approvals in Japan [br08318.html] > Drugs with new active ingredients

Comment
  Recombinant factor VIII
  Therapeutic category: 6343
  ATC code: B02BD02
  Chemical structure group: DG00170
  Product (DG00170): D08798<JP> D05409<JP> D10227<JP> D10539<JP> D10758<JP> D10759<JP> D10760<JP> D10771<JP> D10818<JP> D10831<JP> D10842<JP> D12441<JP>

Cross-references
  CAS: 1192451-26-5
  PubChem: 163312258
